Pathway figure: Critical role of IET as a drug precursor and the metabolic pathways relating to IET biosynthesis in S
Paper: Engineering the L-tryptophan metabolism for efficient de novo biosynthesis of tryptophol in Saccharomyces cerevisiae. Ye Li, et al. Biotechnol Biofuels Bioprod. 2024;17(NA). PMC11481463, F1
Text mining of the figure suggests these Homo sapiens genes: TAL1, ADH5, TYRL

Caption: Critical role of IET as a drug precursor and the metabolic pathways relating to IET biosynthesis in S. cerevisiae. A IET can be converted into many drugs. Bonds and atoms in green indicate the backbone of IET within the derived compounds. R, R1, R2, R3, or R5 donates a side chain group attached to the rest of a molecule. B Pathways relating to AAAs metabolism and IET biosynthesis are divided into four modules, comprehensively characterized and engineered in this study. Module 1, shikimate pathway; Module 2, L-tryptophan synthesis pathway; Module 3, the competing pathway relating to the synthesis of L-phenylalanine and L-tyrosine; Module 4, the Ehrlich pathway. Dashed lines indicate feedback inhibitions at the enzyme level
